# MATE family, multidrug efflux pump
KEGG ortholog K26937
Symbol: dinF, mepA, vmrA

Functional classification:
* KEGG Orthology (KO) > Brite Hierarchies > Protein families: signaling and cellular processes > Transporters
* Transporters > Solute carrier family (SLC) > SLC47: Multidrug and toxin extrusion (MATE) family

Genes in model organisms:
* Escherichia coli K-12 MG1655: yeeO, dinF
* Bacillus subtilis subsp. subtilis 168: yisQ, yoeA, dinF
* Mycobacterium tuberculosis H37Rv: dinF
* Pseudomonas aeruginosa PAO1: PA4821
* Synechocystis sp. PCC 6803: slr1543

Cross-references:
* COG: COG0534
* GO: 0042910
* TC: 2.A.66.1

References:
* Lu M et al. Structural insights into H+-coupled multidrug extrusion by a MATE transporter. Nat Struct Mol Biol 20:1310-7 (2013) doi:10.1038/nsmb.2687
* Tocci N et al. Functional analysis of pneumococcal drug efflux pumps associates the MATE DinF transporter with quinolone susceptibility. Antimicrob Agents Chemother 57:248-53 (2013) doi:10.1128/AAC.01298-12
* Mousa JJ et al. MATE transport of the E. coli-derived genotoxin colibactin. Nat Microbiol 1:15009 (2016) doi:10.1038/nmicrobiol.2015.9
* Zakrzewska S et al. Inward-facing conformation of a multidrug resistance MATE family transporter. Proc Natl Acad Sci U S A 116:12275-12284 (2019) doi:10.1073/pnas.1904210116
